RC3H2 (ring finger and CCCH-type domains 2)
Signalling relations curated in SPIKE. Organism: Homo sapiens.

- Interacts with: UBE2I (Y2H) [PMID 19549727]; ZMYND10 (Y2H) [PMID 19549727]